MNXR155765: UDP-galactose-dependent DGDG synthase(20:5(5Z,8Z,11Z,14Z,17Z)/16:3(6Z,9Z,12Z))

Reaction: Digalactosyl-diacylglycerol(20:5(5Z,8Z,11Z,14Z,17Z)/16:3(6Z,9Z,12Z)) (MNXM1092847) + UDP (MNXM1102128) = 1,2-Diacyl-3-O-galactosyl-sn-glycerol(20:5(5Z,8Z,11Z,14Z,17Z)/16:3(6Z,9Z,12Z)) (MNXM1093380) + UDP-alpha-D-galactose (MNXM1104754)
Not balanced or not checked.

The same reaction in each source database:
- BiGG DGDGS_EPA_HDTE_h (UDP-galactose-dependent DGDG synthase(20:5(5Z,8Z,11Z,14Z,17Z)/16:3(6Z,9Z,12Z))): H+ + UDP C9H11N2O12P2 + Digalactosyl-diacylglycerol(20:5(5Z,8Z,11Z,14Z,17Z)/16:3(6Z,9Z,12Z)) = UDPgalactose + 1,2-Diacyl-3-O-galactosyl-sn-glycerol(20:5(5Z,8Z,11Z,14Z,17Z)/16:3(6Z,9Z,12Z))
